Complex: NEK8-WWTR1 complex
Species: Homo sapiens
Database: CORUM
Synonyms: NPHP9-TAZ complex
Functions: nucleus; hippo signaling
Cell line: HEK293T cells
Purification: coimmunoprecipitation
Reference: PMID 23026745

Subunits (2):
- NEK8 (NIMA related kinase 8): Serine/threonine-protein kinase Nek8
- WWTR1 (WW domain containing transcription regulator 1): WW domain-containing transcription regulator protein 1
